RHEA:78879: a short-chain (3R)-hydroxy fatty acyl-CoA + NAD(+) = a short-chain 3-oxoacyl-CoA + NADH + H(+)

Participants:
- a short-chain (3R)-hydroxy fatty acyl-CoA [short-chain (R)-3-hydroxy fatty acyl-CoA(4−)]: CHEBI:138609; formula C24H35N7O18P3SR, charge -4; SMILES *[C@@H](O)CC(=O)SCCNC(=O)CCNC(=O)[C@H](O)C(C)(C)COP(=O)([O-])OP(=O)([O-])OC[C@H]1O[C@@H](n2cnc3c(N)ncnc32)[C@H](O)[C@@H]1OP(=O)([O-])[O-]
- NAD(+) [NAD(1−)]: CHEBI:57540; formula C21H26N7O14P2, charge -1; SMILES NC(=O)c1ccc[n+]([C@@H]2O[C@H](COP(=O)([O-])OP(=O)([O-])OC[C@H]3O[C@@H](n4cnc5c(N)ncnc54)[C@H](O)[C@@H]3O)[C@@H](O)[C@H]2O)c1
- a short-chain 3-oxoacyl-CoA [short-chain 3-oxoacyl-CoA(4−)]: CHEBI:229605; formula C24H33N7O18P3SR, charge -4; SMILES *C(=O)CC(=O)SCCNC(=O)CCNC(=O)[C@H](O)C(C)(C)COP(=O)([O-])OP(=O)([O-])OC[C@H]1O[C@@H](n2cnc3c(N)ncnc32)[C@H](O)[C@@H]1OP(=O)([O-])[O-]
- NADH [NADH(2−)]: CHEBI:57945; formula C21H27N7O14P2, charge -2; SMILES NC(=O)C1=CN([C@@H]2O[C@H](COP(=O)([O-])OP(=O)([O-])OC[C@H]3O[C@@H](n4cnc5c(N)ncnc54)[C@H](O)[C@@H]3O)[C@@H](O)[C@H]2O)C=CC1
- H(+) [hydron]: CHEBI:15378; formula H, charge 1; SMILES [H+]
Reaction SMILES (left to right): *[C@@H](O)CC(=O)SCCNC(=O)CCNC(=O)[C@H](O)C(C)(C)COP(=O)([O-])OP(=O)([O-])OC[C@H]1O[C@@H](N2C=NC3=C2N=CN=C3N)[C@H](O)[C@@H]1OP(=O)([O-])[O-].NC(=O)C1=CC=C[N+]([C@@H]2O[C@H](COP(=O)([O-])OP(=O)([O-])OC[C@H]3O[C@@H](N4C=NC5=C4N=CN=C5N)[C@H](O)[C@@H]3O)[C@@H](O)[C@H]2O)=C1>>*C(=O)CC(=O)SCCNC(=O)CCNC(=O)[C@H](O)C(C)(C)COP(=O)([O-])OP(=O)([O-])OC[C@H]1O[C@@H](N2C=NC3=C2N=CN=C3N)[C@H](O)[C@@H]1OP(=O)([O-])[O-].NC(=O)C1=CN([C@@H]2O[C@H](COP(=O)([O-])OP(=O)([O-])OC[C@H]3O[C@@H](N4C=NC5=C4N=CN=C5N)[C@H](O)[C@@H]3O)[C@@H](O)[C@H]2O)C=CC1.[H+]
Status: approved, chemically balanced.
Gene Ontology function: GO:0106386 (3R)-3-hydroxyacyl-CoA dehydrogenase (NAD+) activity
Comment: Parent reaction
Specific form of: a (3R)-3-hydroxyacyl-CoA + NAD(+) = a 3-oxoacyl-CoA + NADH + H(+) (RHEA:32711)
